Pathway figure: Ingenuity Pathway Analysis for inflammatory gene expression in females vs
Paper: Sex differences in the expression of lung inflammatory mediators in response to ozone. Noe Cabello, et al. Am J Physiol Lung Cell Mol Physiol. 2015 Nov 15;309(10):L1150-L1163. PMC4652152, F7
Candidate Homo sapiens genes, from OCR of the figure and alias matching: LY96, TLR2, TLR9, TLR3, TLR4, TLR1, IFNG, CD14

Caption: Ingenuity Pathway Analysis for inflammatory gene expression in females vs. males exposed to filtered air. Diagram of biological networks of selected genes whose expression were up- and downregulated at least 1.5-fold in the lungs of females vs. males exposed to filtered air (n = 6/group). The diagram shows reported direct (solid lines) and indirect (dashed lines) interactions for these genes. Each gene or group of gene is represented as a node in green (downregulated) or red (upregulated). Network analysis was performed with Ingenuity Pathway Analysis (see materials and methods for details).
